BPIFB1
Organism: Homo sapiens
Identifier: Q8TDL5
Protein name: BPI fold-containing family B member 1

Regulation collected from pathway and interaction resources:
1. GATA3 (Trans-acting T-cell-specific transcription factor GATA-3) induces transcription of BPIFB1 [DoRothEA-A, HTRI, HTRIdb, PAZAR, DoRothEA confidence A; PMID 19559773]

Intercellular roles and location: ecm, secreted